Arpc4 (MGI:MGI:1915339)
GO-CAM causal activity model. Organism: Mus musculus.

Other statements:
- Arpc4 (part of Arp2/3 protein complex) [PMID 12473693]